Left side:
- lactose (inside): CHEBI:17716; formula C12H22O11, charge 0; SMILES OC[C@H]1O[C@@H](O[C@H]2[C@H](O)[C@@H](O)C(O)O[C@@H]2CO)[C@H](O)[C@@H](O)[C@H]1O
- H(+) [hydron] (inside): CHEBI:15378; formula H, charge 1; SMILES [H+]
Right side:
- lactose (outside): CHEBI:17716; formula C12H22O11, charge 0; SMILES OC[C@H]1O[C@@H](O[C@H]2[C@H](O)[C@@H](O)C(O)O[C@@H]2CO)[C@H](O)[C@@H](O)[C@H]1O
- H(+) [hydron] (outside): CHEBI:15378; formula H, charge 1; SMILES [H+]
Reaction SMILES (left to right): OC[C@H]1O[C@@H](O[C@H]2[C@H](O)[C@@H](O)C(O)O[C@@H]2CO)[C@H](O)[C@@H](O)[C@H]1O.[H+]>>OC[C@H]1O[C@@H](O[C@H]2[C@H](O)[C@@H](O)C(O)O[C@@H]2CO)[C@H](O)[C@@H](O)[C@H]1O.[H+]
Status: approved, transport across a membrane, chemically balanced.

Enzymes curated in Swiss-Prot (4 proteins, 4 organisms):
- Escherichia coli (strain K12): lacY, Lactose permease (P02920; physiological direction right-to-left; experimental; PMID:1848449, PMID:7000781, PMID:7028742)
- Citrobacter freundii: lacY, Lactose permease (P47234; physiological direction right-to-left; by similarity)
- Klebsiella oxytoca: lacY, Lactose permease (P18817; physiological direction right-to-left; by similarity)
- Klebsiella pneumoniae: lacY, Lactose permease (P59832; physiological direction right-to-left; by similarity)

Literature: PMID:18177889

These participants make up RHEA:28867: lactose(in) + H(+)(in) = lactose(out) + H(+)(out)
Cross-references: EcoCyc TRANS-RXN-24; MetaCyc TRANS-RXN-24
